Reaction: 2 [N-acetylglucosamine-N-acetylmuramoyl-L-alanyl-D-glutamyl-L-lysyl-D-alanyl-D-alanine]2 diphospho-undecaprenyl (MNXM10536) = D-alanine (MNXM1105731) + a peptidoglycan with D,D cross-links (meso-diaminopimelate containing) (MNXM15411)
Mass and charge balanced.

The same reaction in each source database:
- ModelSEED: 2 [N-acetylglucosamine-N-acetylmuramoyl-L-alanyl-D-glutamyl-L-lysyl-D-alanyl-D-alanine]2 diphospho-undecaprenyl = D-Alanine + a peptidoglycan with D,D cross-links (meso-diaminopimelate containing)

Names: peptidoglycan transpeptidase (Gram-negative bacteria)

Source identifiers: ModelSEED rxn44297
MetaNetX MNXR116841
